Acan (MGI:MGI:99602)
GO-CAM causal activity model. Organism: Mus musculus.

Annotated activities:
- Acan acts causally upstream of or within chondrocyte development (occurs in skeleton; results in development of hypertrophic chondrocyte) [PMID 9664687]
- Acan acts causally upstream of or within heart development [PMID 25807483]
- Acan acts causally upstream of or within proteoglycan biosynthetic process [PMID 3070812]
- Acan acts causally upstream of or within cartilage condensation [PMID 3070812]
- Acan acts causally upstream of or within collagen fibril organization [PMID 3070812]
- Acan has protein binding; input Fbln1 [PMID 16061471]
Other statements:
- Acan (located in basement membrane (part of metanephros)) [PMID 16061471]
- Acan (located in extracellular matrix (part of tibia)) [PMID 16079159]
- Acan (located in extracellular matrix) [PMID 14620382]